ARSA: pathway-derived functional interactions
Reactome functional interaction network. Organism: Homo sapiens.

- ARSA acts on [catalysis] PSAP.
- ARSA is acted on by [catalysis] M6PR.
- ARSA is functionally linked, without direction, to [catalysis, inhibition] SUMF1.
- ARSA is inhibited by (-) [inhibition] SUMF2.